# vomeronasal 2 receptor
KEGG ortholog K04613
Symbol: V2R

Functional classification:
  KEGG Orthology (KO) > Brite Hierarchies > Protein families: signaling and cellular processes > G protein-coupled receptors
  G protein-coupled receptors > Others > Chemoreception > Vomeronasal pheromone

Genes in model organisms:
  Mus musculus (house mouse): Vmn2r65, Vmn2r121, Vmn2r130, Vmn2r55, Vmn2r31, Vmn2r34, Vmn2r36, Vmn2r40, Vmn2r45, Vmn2r41, Vmn2r47, Vmn2r51, Vmn2r2, Gm54275, Gm54276, Vmn2r111, Vmn2r15, Vmn2r81, Vmn2r123, Vmn2r89, Vmn2r37, Vmn2r30, Vmn2r10, Vmn2r122, Vmn2r42, Vmn2r32, Vmn2r107, Vmn2r104, Vmn2r98, Vmn2r102, Vmn2r106, Vmn2r110, Vmn2r120, Vmn2r13, Vmn2r14, Vmn2r19, Vmn2r27, Vmn2r66, Vmn2r71, Vmn2r24, Vmn2r72, Vmn2r57, Vmn2r7, Vmn2r95, Vmn2r69, Vmn2r43, Vmn2r118, Vmn2r11, Vmn2r16, Vmn2r17, Vmn2r52, Vmn2r96, Vmn2r38, Vmn2r44, Vmn2r50, Vmn2r113, Vmn2r9, Vmn2r23, Vmn2r63, Vmn2r25, Vmn2r39, Vmn2r21, Vmn2r22, Vmn2r62, Vmn2r74, Vmn2r75, Vmn2r77, Vmn2r1, Vmn2r26, Vmn2r116, Vmn2r117, Vmn2r67, Vmn2r68, Vmn2r73, Vmn2r79, Vmn2r85, Vmn2r33, Vmn2r80, Vmn2r82, Vmn2r83, Vmn2r84, Vmn2r86, Vmn2r87, Vmn2r35, Vmn2r48, Vmn2r49, Vmn2r90, Vmn2r92, Vmn2r93, Vmn2r97, Vmn2r8, Vmn2r100, Vmn2r12, Vmn2r101, Vmn2r103, Vmn2r105, Vmn2r108, Vmn2r109, Vmn2r112, Vmn2r58, Vmn2r59, Vmn2r56, Vmn2r18, Vmn2r3, Vmn2r124, Vmn2r4, Vmn2r61, Vmn2r78, Vmn2r60, Vmn2r53, Vmn2r115, Vmn2r91, Vmn2r94, Vmn2r28, Vmn2r127, Vmn2r99, Vmn2r114, Vmn2r54, Vmn2r128, Vmn2r5, Vmn2r6, Vmn2r20, Vmn2r88, Vmn2r70, Gm20783, Gm14496, Vmn2r76, Vmn2r29
  Rattus norvegicus (rat): 103690913, 108348097, 108348195, 120093129, 120100835, 134481888, 134482878, 134484849, 134484881, 134484882, 134484883, 134484928, 134485148, 134486342, Vom2r44, Vom2r27, Vom2r53, Vom2r32, Vom2r40, Vom2r18, Vom2r31, Vom2r75, Vom2r59, Vom2r63, Vom2r30, Vom2r69, Vom2r10, Vom2r11, Vom2r2, Vom2r26, Vom2r28, Vom2r35, Vom2r41, Vom2r45, Vom2r46, Vom2r52, Vom2r57, Vom2r79, Vom2r76, Vom2r66, Vom2r4, Vom2r6, Vom2r23, Vom2r38, Vom2r70, Vom2r47, Vom2r78, Vom2r50, Vom2r58, Vom2r60, Vom2r61, Vom2r62, Vom2r68, Vom2r3, Vom2r80, Vom2r25, Vom2r36, Vom2r51, Vom2r56, Vom2r1, Vom2r42, Vom2r42l1, Vom2r43, Vom2r5, Vom2r64, Vom2r7l1, Vom2r19l1, Vom2r7, Vom2r8, Vom2r9, Vom2r48, Vom2r49, Vom2r71, Vom2r72, Vom2r65, Vom2r67, Vom2r73, Vom2r77, Vom2r37, Vom2r12, Vom2r13, Vom2r15, Vom2r16, Vom2r17, Vom2r19, Vom2r22, Vom2r24, Vom2r54, Vom2r55, Vom2r29, Vom2r33, Vom2r34
  Danio rerio (zebrafish): olfcg9, olfcq19, olfcq20, olfcg2, olfcg3, olfcg5, olfch1, olfcj1, olfcg12, 100007210, 100007225, olfcq1, olfcg8, olfcg1, olfcx3, olfcg4, olfcg6, olfcg7, olfce2, 100537475, olfcv3, olfcv1, 103909158, 141378812, olfcw1, olfcq17, olfcq12, olfcq11, olfcq9, olfcq5, olfcq4, olfcq2, olfcr1, olfcs1, vmn2r1, olfck1, olfcd3, olfck3, olfcs2, olfcq16, olfcd2, olfcq18, olfcq15, 793043, olfcq14, olfcq13, olfce1p, olfcn1, olfcq10, olfcq3, olfcq8, olfcq6, olfcu1, olfck2, olfcx2, olfcd1, olfcx1

Cross-references:
  GO: 0016503

References:
  Ryba NJ and Tirindelli R. A new multigene family of putative pheromone receptors. Neuron 19:371-9 (1997) PMID:9292726
